BRG1 regulon (part 2 of 4)
Candida albicans SC5314, YEASTRACT+

Systematic name: C1_05140W_A
Product: GATA-type transcription factor BRG1
Targets: 5388 genes: 280 with DNA binding evidence, 5369 with expression evidence, 261 with both
Sign: positive means that the factor raises the gene's expression

C1_05180C_A, C1_05280W_A, C1_05330C_A, C1_05390C_A, C1_05400C_A, C1_05420W_A, C1_05440C_A, C1_05450W_A, C1_05480C_A, C1_05540C_A, C1_05670W_A, C1_05690C_A, C1_05830W_A, C1_05890W_A, C1_05930C_A, C1_05990C_A, QCR10, C1_06340W_A, C1_06540C_A, C1_06600W_A, C1_06660W_A, C1_06670W_A, KIN28, C1_06720C_A, C1_06860W_A,
C1_06870C_A, RTT102, C1_07100C_A, C1_07280C_A, C1_07440W_A, C1_07560W_A, C1_07570C_A, C1_07920W_A, C1_07990C_A, C1_08040W_A, NUO4, C1_08080C_A, OSH2, C1_08240C_A, C1_08390C_A, C1_08440C_A, C1_08530W_A, C1_08630W_A, PRP11, C1_08700W_A, C1_08770W_A, C1_08820C_A, C1_08830C_A, C1_08840W_A, C1_08930C_A,
C1_09000W_A, C1_09060C_A, C1_09300C_A, C1_09310C_A, C1_09340C_A, C1_09470C_A, C1_09610W_A, C1_09740C_A, C1_09770W_A, C1_09790C_A, CUB1, C1_09910C_A, C1_09930W_A, C1_09950C_A, C1_09980C_A, C1_10060C_A, C1_10080W_A, C1_10090C_A, C1_10120C_A, C1_10170W_A, C1_10230C_A, C1_10240C_A, C1_10280C_A, C1_10310W_A, C1_10340W_A,
C1_10360C_A, C1_10410W_A, C1_10500W_A, C1_10510W_A, C1_10520W_A, C1_10570C_A, TCB1, C1_10710C_A, C1_10730W_A, C1_10840C_A, C1_10910C_A, C1_11020W_A, C1_11050W_A, C1_11100W_A, C1_11120C_A, C1_11150W_A, C1_11200W_A, C1_11280W_A, C1_11290W_A, C1_11510C_A, C1_11560C_A, C1_11600W_A, C1_11760C_A, C1_11800C_A, C1_11910W_A,
C1_11960C_A, CWP419, C1_12000C_A, C1_12140W_A, C1_12180C_A, C1_12240C_A, C1_12370W_A, C1_12400C_A, C1_12630C_A, C1_12840W_A, C1_12880C_A, C1_12920C_A, C1_12930C_A, C1_12990W_A, C1_13000W_A, C1_13040C_A, C1_13250W_A, C1_13260W_A, C1_13280C_A, C1_13430C_A, C1_13650C_A, C1_13770C_A, C1_13790C_A, ATG12, C1_14020W_A,
C1_14030W_A, C1_14050C_A, C1_14060W_A, C1_14170W_A, C1_14180W_A, C1_14190C_A, C1_14200W_A, C1_14250C_A, C1_14270W_A, C1_14310W_A, C1_14320C_A, C1_14470W_A, C1_14480W_A, C1_14530W_A, C1_14550C_A, C1_14560C_A, C2_00090W_A, C2_00110W_A, C2_00180C_A, C2_00190C_A, PRP18, C2_00230W_A, C2_00270C_A, C2_00350W_A, C2_00360C_A,
C2_00390C_A, C2_00400C_A, C2_00490W_A, C2_00510W_A, C2_00540W_A, C2_00550W_A, C2_00630C_A, C2_00640W_A, C2_00740C_A, C2_00760C_A, C2_00770W_A, C2_00810C_A, C2_00820W_A, C2_00860C_A, C2_00870W_A, C2_00880W_A, C2_00920W_A, C2_00940W_A, C2_01040W_A, C2_01190C_A, C2_01340W_A, C2_01440C_A, C2_01490C_A, C2_01540W_A, C2_01570W_A,
C2_01650W_A, C2_01660C_A, C2_01690W_A, C2_01870C_A, C2_01900C_A, C2_01910W_A, C2_02080W_A, C2_02110C_A, C2_02150C_A, ZRT3, C2_02230C_A, C2_02260W_A, C2_02310W_A, C2_02330W_A, C2_02360C_A, C2_02410W_A, C2_02420C_A, VAM6, C2_02490C_A, C2_02500W_A, C2_02520W_A, C2_02530W_A, C2_02550C_A, C2_02580W_A, C2_02630W_A,
BNA32, C2_02660W_A, C2_02670C_A, ECS3, C2_02800W_A, C2_02910W_A, BNA31, C2_03110W_A, C2_03140C_A, C2_03170W_A, C2_03340W_A, C2_03490C_A, C2_03550C_A, MNN42, MNN41, C2_03780C_A, C2_03800C_A, SMX2, C2_03890W_A, C2_03900C_A, C2_03970W_A, C2_04100W_A, C2_04110W_A, C2_04330C_A, C2_04400W_A,
C2_04410W_A, C2_04480W_A, C2_04490W_A, C2_04500W_A, C2_04670W_A, C2_04870C_A, C2_05060C_A, C2_05130W_A, C2_05170W_A, C2_05350C_A, C2_05480C_A, C2_05490W_A, C2_05530C_A, C2_05560W_A, C2_05590C_A, C2_05600W_A, OSH4, C2_05760C_A, C2_05810W_A, C2_05860C_A, C2_05900W_A, C2_05980C_A, C2_05990C_A, C2_06030W_A, C2_06160W_A,
YHC1, C2_06490W_A, SKY2, C2_06630C_A, C2_06650C_A, C2_06710W_A, C2_06760C_A, C2_06790W_A, C2_06800C_A, C2_06890C_A, C2_06990W_A, HSH49, ZTA1, C2_07080C_A, C2_07140W_A, C2_07240C_A, C2_07250C_A, C2_07270W_A, C2_07410W_A, C2_07440C_A, C2_07510W_A, C2_07580W_A, C2_07620W_A, C2_07630C_A, C2_07640W_A,
C2_07760W_A, C2_07790C_A, C2_07860W_A, C2_07870C_A, C2_07980W_A, C2_08060W_A, C2_08170W_A, C2_08200W_A, C2_08260W_A, C2_08460C_A, C2_08540C_A, C2_08580W_A, C2_08690C_A, C2_08720W_A, C2_08740W_A, C2_08770C_A, C2_08830W_A, C2_08900W_A, C2_09030W_A, C2_09310C_A, C2_09560C_A, C2_09590C_A, C2_09600C_A, C2_09650W_A, C2_09760W_A,
C2_09810C_A, C2_09820W_A, C2_09830C_A, C2_09920W_A, C2_09930W_A, C2_09960W_A, C2_09980W_A, C2_10070W_A, C2_10330C_A, C2_10470C_A, C2_10630W_A, C2_10650W_A, C2_10680W_A, C2_10700C_A, C2_10870W_A, C3_00050C_A, C3_00160C_A, C3_00190W_A, C3_00210C_A, C3_00230C_A, C3_00270C_A, C3_00300W_A, C3_00310C_A, C3_00380C_A, C3_00440W_A,
C3_00510W_A, C3_00610W_A, EIS1, C3_00890C_A, C3_01130C_A, C3_01140W_A, C3_01230C_A, C3_01280W_A, C3_01420C_A, C3_01570W_A, C3_01620W_A, C3_01790C_A, C3_01820W_A, C3_01900C_A, C3_02060W_A, C3_02070C_A, C3_02080W_A, C3_02120W_A, C3_02140C_A, C3_02190C_A, C3_02200W_A, C3_02290W_A, C3_02340W_A, C3_02360C_A, C3_02410C_A,
YSY6, C3_02570W_A, C3_02630C_A, C3_02670W_A, C3_02750W_A, C3_02770C_A, C3_02840W_A, C3_02850C_A, C3_02870C_A, C3_02920W_A, C3_02930W_A, WSS1, BET5, C3_03070W_A, C3_03210W_A, C3_03270W_A, C3_03330C_A, C3_03340C_A, C3_03380W_A, C3_03410C_A, C3_03430C_A, C3_03510C_A, C3_03570C_A, PHB12, C3_03680W_A,
C3_03740W_A, C3_03760W_A, C3_03820C_A, C3_03840C_A, C3_03920W_A, C3_03930W_A, C3_03980C_A, C3_04100W_A, C3_04130W_A, C3_04170W_A, C3_04210W_A, C3_04410C_A, C3_04420W_A, C3_04440C_A, C3_04750W_A, C3_04780C_A, C3_04810C_A, C3_04970C_A, C3_05010C_A, C3_05080W_A, C3_05090C_A, C3_05110W_A, C3_05300C_A, C3_05320W_A, C3_05430W_A,
C3_05550C_A, C3_05640W_A, C3_05840W_A, C3_05850W_A, C3_06040W_A, C3_06110C_A, C3_06170C_A, C3_06260C_A, C3_06270C_A, C3_06290W_A, C3_06350W_A, C3_06550C_A, C3_06600C_A, C3_06640W_A, C3_06730W_A, C3_06810W_A, C3_06860C_A, C3_06920W_A, C3_06940W_A, C3_06990W_A, C3_07070C_A, C3_07100C_A, C3_07120W_A, C3_07140C_A, C3_07240W_A,
C3_07280C_A, C3_07350W_A, C3_07370W_A, C3_07380W_A, PRP19, C3_07490W_A, C3_07570C_A, C3_07580W_A, C3_07630C_A, RAD4, C3_07670W_A, HIR3, C3_07740W_A, C3_07760C_A, C3_07880C_A, C3_07940W_A, C4_00030C_A, C4_00050W_A, C4_00060W_A, C4_00170W_A, C4_00210W_A, C4_00260W_A, C4_00290C_A, C4_00320C_A, C4_00390W_A,
C4_00420C_A, C4_00500W_A, MMM1, C4_00580W_A, C4_00680W_A, C4_00700C_A, C4_00740W_A, C4_00850C_A, C4_00910C_A, C4_00920C_A, C4_01090C_A, C4_01120C_A, C4_01130C_A, C4_01340W_A, C4_01430C_A, C4_01460C_A, C4_01470W_A, C4_01510W_A, C4_01600C_A, TAP42, C4_01780C_A, C4_01820C_A, C4_01830C_A, C4_01840C_A, C4_01910W_A,
C4_01930C_A, C4_01950W_A, C4_01970W_A, C4_02040W_A, C4_02090C_A, C4_02150C_A, C4_02200C_A, C4_02210W_A, HQD2, C4_02340W_A, C4_02450W_A, C4_02570C_A, C4_02620C_A, C4_02660W_A, C4_02680C_A, C4_02690W_A, C4_02720C_A, C4_02860W_A, C4_02880C_A, C4_03050C_A, C4_03160C_A, C4_03230C_A, C4_03300C_A, C4_03310C_A, C4_03320W_A,
C4_03370C_A, C4_03400W_A, C4_03710C_A, C4_03770W_A, C4_03810W_A, C4_03850W_A, C4_03950C_A, C4_03960W_A, C4_04010W_A, C4_04020C_A, C4_04140W_A, C4_04160W_A, C4_04250W_A, C4_04270W_A, C4_04510W_A, C4_04600C_A, C4_04620C_A, C4_04650W_A, C4_04670C_A, C4_04860W_A, C4_04950W_A, C4_04970C_A, C4_04990C_A, HUB1, C4_05220C_A,
C4_05310W_A, C4_05340W_A, C4_05390W_A, C4_05400C_A, C4_05580C_A, C4_05590W_A, SEG1, C4_05620C_A, C4_05730W_A, C4_05800C_A, C4_05810W_A, C4_05860W_A, C4_05890W_A, C4_05970W_A, C4_06040W_A, C4_06150C_A, C4_06170C_A, C4_06180C_A, C4_06240W_A, C4_06280C_A, C4_06620C_A, C4_06650W_A, C4_06660W_A, C4_06670W_A, C4_06710W_A,
C4_06730C_A, C4_06790W_A, C4_06810C_A, SEM1, C4_06940C_A, C4_06950W_A, C4_06960W_A, C4_07000W_A, C4_07010C_A, C4_07020C_A, C4_07040W_A, C4_07160W_A, C4_07170C_A, C4_07240W_A, C5_00060C_A, C5_00080C_A, C5_00090C_A, C5_00100C_A, C5_00140C_A, C5_00330C_A, EIP1, C5_00580W_A, C5_00600C_A, C5_00750C_A, C5_00780C_A,
C5_00920W_A, C5_01000C_A, C5_01040W_A, C5_01170W_A, C5_01190W_A, C5_01300C_A, C5_01350W_A, C5_01410C_A, C5_01420W_A, C5_01440C_A, C5_01530C_A, INP54, C5_01930W_A, C5_01960C_A, C5_01980C_A, C5_02060W_A, C5_02110W_A, C5_02140C_A, C5_02200W_A, C5_02210W_A, C5_02220C_A, PRE4, C5_02310C_A, C5_02390C_A, C5_02400W_A,
BUD32, C5_02450W_A, C5_02560C_A, C5_02580W_A, C5_02640W_A, C5_02690W_A, C5_02810W_A, C5_02830W_A, C5_02850W_A, C5_02980C_A, C5_02990W_A, C5_03030W_A, C5_03040W_A, C5_03260C_A, C5_03440W_A, C5_03450W_A, C5_03460C_A, C5_03470C_A, C5_03480C_A, C5_03490C_A, C5_03510C_A, C5_03520W_A, C5_03560W_A, C5_03640W_A, C5_03670C_A,
C5_03690W_A, C5_03710C_A, C5_03730W_A, C5_03780C_A, C5_03800W_A, C5_03840W_A, C5_03880C_A, C5_04030W_A, C5_04050W_A, CWC25, C5_04120C_A, C5_04150C_A, C5_04170W_A, C5_04260W_A, C5_04320C_A, C5_04360C_A, C5_04390C_A, C5_04470C_A, C5_04540C_A, C5_04870W_A, C5_05010W_A, C5_05020C_A, C5_05130C_A, C5_05140W_A, C5_05150C_A,
PSY4, C5_05350W_A, C5_05510C_A, C6_00080C_A, RHT1, C6_00120W_A, C6_00180C_A, C6_00210W_A, C6_00220C_A, C6_00230W_A, C6_00240C_A, C6_00250W_A, C6_00310W_A, C6_00360C_A, C6_00500C_A, C6_00560W_A, C6_00630W_A, C6_00660C_A, C6_00680C_A, C6_00700C_A, C6_00710W_A, GPX31, C6_01050W_A, C6_01200W_A, C6_01220C_A,
C6_01360W_A, C6_01380C_A, C6_01420C_A, C6_01520W_A, C6_01560W_A, GBU1, C6_01750C_A, C6_01850W_A, C6_01920C_A, C6_01950C_A, C6_02030C_A, C6_02110W_A, C6_02180W_A, C6_02450W_A, C6_02530C_A, C6_02540C_A, C6_02560W_A, C6_02640C_A, C6_02650C_A, C6_02660C_A, C6_02680W_A, C6_02740W_A, C6_02800W_A, C6_02940C_A, C6_02950C_A,
C6_03040C_A, C6_03050C_A, C6_03150C_A, C6_03260W_A, C6_03320W_A, C6_03330C_A, C6_03370W_A, C6_03390W_A, C6_03420W_A, C6_03540W_A, CCZ1, C6_03590C_A, C6_03620C_A, PHO80, C6_03820C_A, C6_03880W_A, C6_03910C_A, C6_04080W_A, C6_04260C_A, C6_04280W_A, C6_04300W_A, C6_04420W_A, C6_04470C_A, C6_04480C_A, C7_00040C_A,
C7_00060C_A, C7_00070C_A, C7_00120W_A, C7_00130W_A, C7_00140C_A, C7_00150W_A, C7_00200W_A, C7_00210C_A, C7_00240W_A, C7_00270W_A, C7_00300W_A, C7_00340C_A, C7_00420C_A, C7_00430W_A, C7_00450C_A, C7_00460W_A, C7_00490C_A, C7_00500W_A, C7_00580C_A, C7_00590W_A, C7_00600C_A, INP52, C7_00680W_A, GDA100, C7_00880C_A,
MSC3, C7_01150W_A, C7_01160C_A, C7_01190W_A, C7_01280C_A, C7_01320W_A, C7_01430C_A, C7_01670W_A, C7_01680C_A, C7_01710W_A, C7_01720W_A, C7_01740C_A, MCP1, C7_01930C_A, C7_01990C_A, C7_02000C_A, C7_02010C_A, C7_02080W_A, C7_02090C_A, C7_02110W_A, C7_02170C_A, C7_02220C_A, C7_02260W_A, C7_02280W_A, C7_02480W_A,
C7_02520W_A, C7_02530C_A, C7_02600C_A, C7_02610C_A, C7_02930C_A, C7_03140W_A, C7_03230C_A, C7_03240W_A, C7_03260C_A, C7_03350C_A, C7_03370C_A, C7_03460W_A, C7_03470W_A, C7_03550C_A, C7_03560W_A, C7_03580C_A, C7_03650W_A, C7_03680W_A, C7_03690W_A, C7_03780C_A, C7_03860W_A, C7_03970C_A, C7_03980W_A, C7_03990C_A, C7_04000W_A,
C7_04160W_A, C7_04260W_A, C7_04280C_A, SYF2, CAF16, CAN1, CAP4, CAR2, CAS1, CAT1, CAT8, CCC1, CCP1, CCS1, CDC19, CDC21, CDC55, CDC68, CDH1, CDR3, CDR4, CEF1, CHO1, CHS5, CHT3,
CIRT4B, CKB2, CLB4, CLC1, CMD1, CMK1, CMK2, CNB1, COF1, COQ3, CPA2, CPR3, CPY1, CRD2, CRH12, CRK1, CRN1, CRZ2, CR_00010C_A, CR_00090C_A, CR_00110W_A, CR_00160C_A, CR_00220W_A, CR_00370W_A, CR_00470W_A,
CR_00600C_A, VHR1, CR_00690C_A, CR_00710C_A, CR_00750C_A, CR_00890C_A, CR_00910W_A, CR_01070W_A, CR_01080W_A, CR_01130W_A, CR_01170W_A, CR_01180W_A, CR_01280C_A, CR_01350C_A, NNF1, CR_01560W_A, CR_01810C_A, CR_02060W_A, CR_02260C_A, CR_02410W_A, CR_02430C_A, CR_02460W_A, CR_02620C_A, CR_02630C_A, CR_02690W_A,
CR_02770C_A, CR_02780W_A, CR_02800C_A, CR_02880W_A, CR_02930W_A, CR_02940C_A, CR_02960W_A, CR_03000C_A, DOM34, CR_03080C_A, CR_03160W_A, CR_03180W_A, CR_03190C_A, CR_03220C_A, CR_03230W_A, CR_03240C_A, CR_03460W_A, CR_03530W_A, CR_03540W_A, CR_03560W_A, CR_03580C_A, CR_03600C_A, CR_03620C_A, CR_03640C_A, CR_03690W_A,
CR_03710C_A, CR_03780C_A, CR_03960C_A, ARP5, CR_04220C_A, RON1, CR_04270C_A, CR_04310C_A, CR_04350C_A, CR_04370W_A, CR_04490C_A, CR_04500C_A, CR_04730W_A, CR_04760C_A, CR_04880W_A, CR_05010W_A, CR_05310W_A, CR_05440W_A, CR_05460W_A, CR_05480W_A, CR_05640C_A, CR_05750W_A, CR_05800C_A, CR_05840W_A, CR_05860W_A,
CR_05880W_A, VPS75, CR_05900W_A, CR_05910W_A, CR_05960W_A, CR_06060W_A, CR_06170W_A, CR_06230W_A, CR_06250W_A, CR_06260W_A, CR_06290C_A, CR_06510W_A, CR_06570C_A, CR_06620W_A, CR_06690C_A, CR_06820W_A, CR_06850C_A, CR_06970C_A, CR_06980W_A, CR_07030C_A, CR_07140C_A, CR_07160C_A, CR_07230W_A, CR_07260C_A, CR_07300W_A,
CR_07350W_A, CR_07370W_A, CR_07470W_A, CR_07480W_A, CR_07500W_A, SMB1, CR_07570W_A, CR_07640C_A, CR_07740W_A, CR_07780W_A, CR_07910C_A, CR_08000C_A, CR_08040W_A, CR_08050C_A, CR_08080W_A, CR_08110W_A, CR_08170C_A, CR_08190W_A, CR_08310C_A, CR_08350W_A, CR_08550W_A, CR_08670C_A, CR_08880C_A, CR_08900C_A, CR_08920W_A,
CR_08930C_A, CR_09010C_A, CR_09060W_A, CR_09070C_A, CR_09090C_A, CR_09100C_A, CR_09140C_A, CR_09150W_A, CR_09190C_A, CR_09490W_A, CR_09610C_A, CR_09670C_A, CR_09700W_A, CR_09750C_A, CR_09940W_A, CR_10000C_A, CR_10020C_A, CR_10130W_A, CR_10170C_A, CR_10180W_A, CR_10190C_A, CR_10230W_A, CR_10260W_A, PPP1, CR_10430C_A,
VPS3, CR_10730C_A, CSM1, CR_10760C_A, CSC25, CSE4, CSH1, CSP37, CSR1, CTA1, CTA2, CTA24, CTA26, CTA3, CTA6, CTR1, CUE5, CWH43, CYP5, CYR1, CYT1, DAC1, DAD1, DAD2, DAD4,
DAK2, DAL1, DAL4, DAL5, DAL7, DAL8, DAL9, DAM1, DAO1, DAO2, DBR1, DCK2, DDC1, DDI1, DDR48, DED81, DFR1, DLD1, DOS2, DOT1, DOT5, DPM1, DPM2, DPP1, DQD1,
DSE1, DUO1, DUR7, ECM15, ECM25, ECM38, ECM4, ELA1, ELC1, END3, ENG1, ENO1, ENT3, ERG20, ERV29, ESS1, EST3, ETR1, EXM2, EXO84, FAA2, FAA2-1, FAB1, FAV3, FCA1,
FCR1, FCY24, FDH1, FDH3, FET31, FGR10, FGR14, FGR17, FGR24, FGR28, FGR29, FGR3, FGR32, FGR34, FGR38, FGR41, FGR42, FGR43, FGR46, FGR50, FLU1, FMO1, FMP27, FMP45, FPG1,
FRE30, FRE7, FTR2, FUM11, FUR4, FYV5, GAD1, GAL4, GAL7, GAP1, GAP2, GAP5, GAT1, GBP2, GCF1, GCN2, GCN4, GCN5, GCY1, GDB1, GLC3, GLE1, GLE2, GLK1, GLK4,
GLO1, GLO2, GLR1, GLT1, GLY1, GND1, GOA1, GOR1, GPD2, GPI19, GPM1, GPX1, GRE2, GRE3, GRS1, GRX1, GSH2, GSL1, GSL2, GST2, GST3, GTT1, GTT11, GTT12, GTT13,
GVP36, GYP7, GYP8, HAL21, HAL22, HAM1, HBR2, HEM14, HEM2, HEM4, HET1, HEX1, HFL2, HGT13, HGT14, HGT17, HGT18, HGT19, HGT2, HGT3, HGT5, HGT6, HGT7, HGT8, HHF1,
HHF22, HHO1, HHT1, HHT2, HHT21, HIS4, HIS5, HIS7, HNM4, HNT1, HNT2, HOL2, HOM2, HOM3, HOM6, HOS1, HPD1, HRK1, HRT2, HSK3, HSM3, HSP12, HST6, HSX11, HTA1,
HTA2, HTA3, HTB1, HXK2, HXT5, HYR3, HYU1, IDH1, IDP1, IDP2, IFA21, IFA4, IFD3, IFD6, IFE1, IFF3, IFF8, IFF9, IFG3, IFI3, IHD2, ILV1, ILV3, ILV5, IME2,
IMP1, IMP2, INO4, INP51, IPL1, IRS4, ISC1, ISN1, IST1, IST2, ISY1, ITS1, JAB1, JEN1, JEN2, KAR9, KIP1, KRE5, KTI11, KTR2, LAP3, LAP4, LEM3, LEU1, LEU4,
LIG4, LIP1, LIP5, LIP6, LIP7, LKH1, LPG20, LPT1, LRO1, LSC1, LTP1, LYS1, LYS12, LYS144, LYS2, LYS21, LYS22, LYS4, LYS5, LYS9, MAC1, MAD2, MAE1, MAF1, MAK32,
MAM33, MAS1, MBF1, MCI4, MCR1, MCU1, MDH1-3, MDJ2, MDN1, MDS3, MEC1, MED1, MED10, MED11, MED18, MED20, MED4, MED5, MED7, MED9, MEF2, MET13, MGM101, MIG1, MIH1,
MIM1, MLP1, MLT1, MNN1, MNN15, MNN23, MNN24, MNN4, MNN45, MNS1, MODF, MOH1, MON2, MRF1, MRPL27, MRPL33, MRS2, MRS7, MRV1, MSH2, MSN4, MTLA1, MTLALPHA2, MTW1, MVB12,
NAT2, NAT5, NBN1, NBP2, NCB2, NCE102, NCE4, NCR1, NDH51, NHP6A, NHX1, NIF3, NIP100, NIT2, NIT3, NPR2, NPT1, NRG1, NSP1, NTF2, NUF2, NUO1, NUO2, NUP82, OBPA,
OBPALPHA, OCA6, OCH1, OFR1, OP4, OPI3, OPT5, OPT7, ORC1, ORC4, ORF298, OXR1, OYE2, OYE22, OYE32, PAD1, PAN3, PAP1, PCD1, PCL5, PCT1, PDA1, PDC11, PDI1, PDR16,
PDR6, PEP1, PEP12, PEP7, PEP8, PEX17, PFK26, PFY1, PGA17, PGA27, PGA32, PGA38, PGA41, PGA43, PGA52, PGI1, PGK1, PHB1, PHM5, PHO81, PHO87, PHR2, PIKALPHA, PIL1, PIR1,
PKH2, PLB4.5, PMT2, PNC1, PNG2, PNP1, POL30, POS5, POT1-2, POX18, PPE1, PPS1, PRC2, PRC3, PRE1, PRE5, PRE6, PRE8, PRM9, PRN2, PRO1, PRO2, PRP13, PRP42, PRP45,
PRX1, PRY1, PSA2, PSD2, PSF1, PSF2, PSF3, PST1, PST2, PST3, PTC1, PTC6, PTC7, PTP1, PTR2, PTR3, PUP2, PUS4, PUT2, PYC2, QCR2, QCR8, QCR9, QDR1, QDR3,
RAD10, RAD3, RAD57, RAD7, RAV2, RBE1, RBP1, RBR1, RBR2, RBR3, RDN25, RER2, REX2, RGS2, RHD1, RIB4, RIB5, RIC1, RIM1, RIM15, RIM20, RIM8, RIT1, RKI1, RME1,
RNH1, ROT2, RPB11, RPN8, RPR1, RPT2, RPT4, RPT5, RRP8, RSN1, RTA3, RTG1, RUB1, RVS162, SAC6, SAM37, SAM51, SAP3, SAP30, SAP6, SAP98, SAP99, SAR1, SCR1, SCW11,
SCW4, SDC1, SDH1, SDH2, SEC20, SEC22, SEC34, SEC5, SEC6, SEC61, SEC72, SEH1, SER1, SET6, SFT2, SHA3, SHY1, SKN2, SLA2, KER1, SMD3, SMF12, SMX4, SNF2, SNF4,
SNG3, SNG4, SNL1, SNQ2, SNR52, SNR6, SNX4, SOD2, SOD3, SOD4, SOL3, SOU1, SOU2, SPC2, SPC34, SPO1, SPO11, SPO22, SPO72, SPR28, SPR3, SPS20, SPT10, SPT3, SPT7,
SRO77, SSN3, SSP96, SST2, SSY5, STB5, STE2, STE4, STE50, STP1, STR2, STT4, STV1, SUB2, SUT1, TAF19, TAF4, TAF60, TAL1, TAR1, TBP1, TDH3, TEA1, TEF2, TEL1,
TEM1, TFC4, TFS1, THG1, THI13, THI20, THI4, THI6, THR4, TKL1, TLG2, TLO1, TLO10, TLO11, TLO13, TLO16, TLO5, TLO7, TLO8, TLO9, TNA1, TOM1, TPK2, TPO3, TPS1,
TPS3, TPT1, TRM9, TRP1, TRP3, TRP4, TRP5, TRP99, TRX2, TRY6, TSM1, TTR1, TUB4, TVP18, TYE7, UBA1, UBA4, UBP13, UCF1, UFE1, UGA2, UGA4, UGT51C1, UME1, UME7,
USO5, VID27, VMA10, VMA13, VMA2, VMA4, VMA7, VMA8, VPS13, VPS15, VPS16, VPS2, VPS22, VPS24, VPS33, VPS35, VPS36, VPS53, VPS70, VTI1, WBP1, WH11, WSC4, XKS1, XUT1,
YCP4, YDC1, YEA4, YIM1, YMC2, YPT53, YSA1, YVC1, YWP1, ZCF1, ZCF11, ZCF18, ZCF29, ZCF38, ZCF39, ZCF6, ZCF9, ZRT2, ZSF1, ZWF1, tC(GCA)1, tF(GAA)2, tG(GCC)1, tG(GCC)6, tH(GUG)1,
tH(GUG)3, tI(UAU)1, tL(AAG)1, tL(CAA)1, tL(CAA)3, tL(CAA)6, tN(GUU)2, tP(AGG)1, tP(UGG)2, tQ(UUG)5, tR(ACG)1, tR(ACG)2, tR(CCG)1, tR(UCU)2, tS(AGA)2, tS(CGA)1, tS(UGA)2, tW(CCA)2, tY(GUA)1, tY(GUA)2

RNA-seq analysis - WT vs TF Deletion (indirect evidence; PMID 39078139). Strain SC5314-del-rme1. Condition: Grown overnight in 5 mL YPD at 30 °C, then inoculated into RPMI-1640 for biofilm-like conditions (OD600 = 0.5; 37 °C, static, sealed vials, 30 h). Transcription factor gene deletion in a Δrme1 strain. Genes negatively regulated (1464):
AAF1, AAH1, AAP1, ABZ1, ACE2, ACF2, ACH1, ACO1, ACO2, ACP1, ADAEC, ADE12, ADE17, ADE6, ADP1, AGE1, AGP2, AGP3, AHA1, AHP1, ALD6, ALG5, ALK2, ALP1, ALR1,
ALS5, ALS6, AMO1, AMO2, AOX1, AOX2, APE2, APG7, APL2, APN1, APR1, AQY1, ARA1, ARD, ARE2, ARG1, ARG2, ARG3, ARG4, ARG5,6, ARG83, ARL1, ARO3, ARO4, ARV1,
ASG1, ASH1, ASR1, ASR2, ATF1, ATG1, ATG9, ATO2, ATP18, ATP3, AUT7, AVT4, AVT7, BAT21, BCR1, BEM3, BET4, BFA1, BIO32, BLM3, BMT3, BMT6, BMT9, BPH1, BRO1,
BTS1, BUB3, BUD31, BUD5, BUD6, BUL1, BUL4, BZZ1, C1_00030C_A, C1_00310W_A, C1_00410C_A, C1_00420W_A, C1_00530C_A, C1_00570C_A, C1_00630W_A, C1_00820W_A, C1_00830W_A, C1_00880W_A, TRI1, C1_00920W_A, C1_00980W_A, C1_01040W_A, C1_01130W_A, GAC1, C1_01150C_A,
C1_01160C_A, C1_01210W_A, C1_01340C_A, C1_01460W_A, C1_01490W_A, C1_01530C_A, C1_01540W_A, C1_01590C_A, C1_01610C_A, C1_01710W_A, C1_01750W_A, C1_01820C_A, C1_01890C_A, C1_01930W_A, C1_02030C_A, C1_02040C_A, C1_02390W_A, C1_02410C_A, C1_02430C_A, C1_02440C_A, C1_02450C_A, MNN44, RSC2, C1_02780W_A, C1_02970W_A,
TCB3, C1_03140W_A, C1_03150C_A, C1_03260W_A, C1_03270W_A, C1_03360W_A, C1_03400W_A, C1_03430W_A, SIP3, C1_03690W_A, C1_03920C_A, C1_03940W_A, C1_03960C_A, C1_03990W_A, C1_04200C_A, RPN13, C1_04340C_A, C1_04360C_A, C1_04640W_A, C1_04700C_A, C1_04910C_A, C1_04960C_A, C1_04990C_A, C1_05250W_A, C1_05370C_A,
C1_05380C_A, C1_05440C_A, C1_05450W_A, C1_05520W_A, C1_05660C_A, C1_05670W_A, C1_05800C_A, C1_05930C_A, C1_05980W_A, C1_06000W_A, SKY1, C1_06340W_A, C1_06350W_A, C1_06390W_A, C1_06400C_A, C1_06410W_A, C1_06430C_A, C1_06510C_A, C1_06560W_A, C1_06640C_A, C1_06660W_A, C1_06700W_A, C1_06750W_A, C1_06840C_A, C1_06870C_A,
C1_06910C_A, C1_06970C_A, C1_06980C_A, RTT102, C1_07220W_A, C1_07390W_A, C1_07440W_A, C1_07570C_A, C1_07630W_A, C1_07690C_A, C1_07780W_A, C1_07820W_A, ECO1, C1_07840W_A, C1_08040W_A, NUO4, YPK1, C1_08610C_A, C1_08780W_A, C1_08830C_A, C1_08840W_A, C1_08860C_A, C1_08900W_A, C1_09020W_A, C1_09060C_A,
C1_09070W_A, C1_09240C_A, C1_09310C_A, C1_09340C_A, C1_09390W_A, C1_09520C_A, C1_09540W_A, C1_09620C_A, C1_09750W_A, C1_09930W_A, C1_09950C_A, C1_09980C_A, HNV1, C1_10060C_A, C1_10140C_A, C1_10230C_A, C1_10280C_A, C1_10310W_A, C1_10350C_A, C1_10360C_A, C1_10580C_A, TCB1, C1_10710C_A, C1_10730W_A, C1_10890C_A,
C1_11020W_A, C1_11080W_A, C1_11100W_A, C1_11150W_A, C1_11200W_A, C1_11290W_A, C1_11300C_A, C1_11320C_A, C1_11370C_A, C1_11530C_A, C1_11610C_A, C1_11690W_A, C1_11910W_A, C1_11920W_A, C1_11970C_A, CWP419, C1_12000C_A, C1_12240C_A, C1_12250C_A, C1_12400C_A, C1_12580W_A, C1_12670C_A, C1_12700W_A, RIB7, C1_12880C_A,
C1_13190W_A, C1_13240W_A, C1_13260W_A, C1_13270W_A, C1_13280C_A, C1_13330C_A, C1_13390W_A, C1_13430C_A, C1_13590W_A, C1_13600W_A, C1_13650C_A, SMF13, C1_14030W_A, C1_14080W_A, C1_14090W_A, C1_14200W_A, C1_14250C_A, RPN11, C1_14500C_A, C1_14550C_A, C1_14560C_A, C2_00190C_A, C2_00390C_A, C2_00400C_A, C2_00410C_A,
C2_00420W_A, C2_00490W_A, C2_00510W_A, C2_00540W_A, C2_00550W_A, C2_00650W_A, C2_00740C_A, C2_00750W_A, C2_00760C_A, C2_00860C_A, C2_00880W_A, C2_00920W_A, C2_01240C_A, C2_01250W_A, RPN9, ENT2, C2_01490C_A, C2_01630W_A, C2_01680C_A, C2_01720C_A, C2_01730W_A, C2_01900C_A, C2_01920C_A, C2_02020W_A, C2_02040W_A,
C2_02090W_A, C2_02110C_A, C2_02220C_A, C2_02360C_A, C2_02410W_A, C2_02490C_A, C2_02520W_A, C2_02550C_A, ECS3, MUD2, C2_02920W_A, C2_02960C_A, C2_03110W_A, C2_03140C_A, C2_03290W_A, C2_03340W_A, C2_03360W_A, C2_03410W_A, C2_03550C_A, MNN42, C2_03700W_A, MNN41, C2_03800C_A, C2_04110W_A, C2_04170C_A,
C2_04380C_A, C2_04410W_A, C2_04740C_A, C2_04750W_A, C2_04850C_A, C2_05060C_A, C2_05330C_A, C2_05350C_A, C2_05400W_A, C2_05640W_A, C2_05760C_A, C2_05810W_A, C2_06260W_A, C2_06620W_A, C2_06740W_A, C2_06750C_A, C2_06780C_A, C2_07000W_A, C2_07110C_A, C2_07410W_A, C2_07430C_A, C2_07440C_A, C2_07550W_A, C2_07630C_A, C2_07640W_A,
C2_07740W_A, C2_07760W_A, C2_07920W_A, C2_08060W_A, C2_08170W_A, C2_08450W_A, C2_08460C_A, C2_08530C_A, C2_08540C_A, C2_08580W_A, C2_08720W_A, C2_08830W_A, C2_08990C_A, C2_09030W_A, C2_09110C_A, C2_09480W_A, C2_09500W_A, C2_09560C_A, C2_09590C_A, C2_09620W_A, C2_09630C_A, C2_09670C_A, C2_09680W_A, C2_09710C_A, C2_09810C_A,
C2_09820W_A, C2_09880C_A, C2_09930W_A, C2_10050W_A, C2_10170C_A, C2_10330C_A, C2_10670W_A, C2_10740C_A, C2_10850C_A, C3_00050C_A, C3_00270C_A, C3_00360W_A, C3_00510W_A, C3_00630W_A, C3_00640W_A, C3_00660W_A, C3_00730W_A, C3_00790W_A, C3_00830C_A, C3_00910W_A, NDU1, C3_01070C_A, C3_01120W_A, C3_01180C_A, C3_01210C_A,
C3_01220W_A, C3_01310W_A, C3_01420C_A, C3_01440C_A, C3_01560W_A, C3_01610W_A, C3_01680C_A, C3_01820W_A, C3_01900C_A, PMP3, C3_01950C_A, C3_02020W_A, C3_02030W_A, C3_02140C_A, C3_02360C_A, C3_02390W_A, PET111, C3_02630C_A, C3_02750W_A, NSG2, C3_02920W_A, C3_02930W_A, DNF1, C3_03340C_A, C3_03380W_A,
C3_03410C_A, C3_03430C_A, C3_03440C_A, C3_03680W_A, C3_03830W_A, C3_03860W_A, C3_04170W_A, C3_04360W_A, C3_04410C_A, C3_04420W_A, C3_04730C_A, C3_04800C_A, C3_04810C_A, NUS1, C3_04970C_A, C3_05060W_A, C3_05090C_A, C3_05110W_A, C3_05140C_A, C3_05300C_A, C3_05320W_A, C3_05360C_A, C3_05410W_A, RTK1, C3_05430W_A,
C3_05550C_A, C3_05840W_A, C3_05850W_A, C3_05900W_A, C3_06040W_A, C3_06260C_A, C3_06290W_A, C3_06560W_A, C3_06600C_A, C3_06610W_A, TAF12, C3_06860C_A, C3_06950W_A, C3_07120W_A, C3_07170C_A, C3_07380W_A, C3_07400W_A, C3_07490W_A, C3_07570C_A, C3_07580W_A, C3_07590W_A, C3_07600W_A, C3_07630C_A, RAD4, C3_07670W_A,
C3_07840C_A, C3_07910W_A, C3_07920W_A, C4_00290C_A, C4_00420C_A, C4_00680W_A, C4_00700C_A, YPP1, C4_00860C_A, SMF11, C4_01020C_A, C4_01120C_A, C4_01340W_A, C4_01460C_A, C4_01470W_A, C4_01610C_A, C4_01620C_A, C4_01630C_A, C4_01660W_A, ATG11, C4_01960C_A, C4_02110W_A, C4_02150C_A, C4_02190C_A, C4_02200C_A,
HQD2, C4_02430W_A, C4_02450W_A, PRE7, SLX4, C4_02620C_A, C4_02670W_A, C4_02770C_A, C4_02920W_A, C4_02960W_A, C4_03080W_A, DNF3, C4_03150W_A, C4_03190W_A, C4_03300C_A, C4_03320W_A, AIF1, C4_03400W_A, C4_03530W_A, C4_03580W_A, C4_03680C_A, C4_03710C_A, C4_03720C_A, C4_03760W_A, C4_03770W_A,
C4_03810W_A, C4_03830W_A, C4_03920W_A, C4_03930C_A, C4_04180C_A, C4_04190C_A, C4_04200C_A, C4_04330C_A, SAK1, C4_04510W_A, C4_04650W_A, C4_04660C_A, C4_04670C_A, C4_04720W_A, C4_04750W_A, C4_04800W_A, C4_04970C_A, C4_05000W_A, C4_05010W_A, C4_05350W_A, C4_05400C_A, C4_05590W_A, C4_05900C_A, C4_06160W_A, C4_06290W_A,
SYF1, C4_06620C_A, C4_06650W_A, C4_06690C_A, C4_06960W_A, MNN46, C5_00030W_A, C5_00090C_A, C5_00100C_A, C5_00140C_A, C5_00250C_A, C5_00330C_A, C5_00550C_A, UBC13, DNF2, C5_00610C_A, C5_00620W_A, C5_00760W_A, C5_01220W_A, C5_01420W_A, C5_01430C_A, C5_01490C_A, C5_01710C_A, C5_01730W_A, C5_01880C_A,
INP54, C5_01930W_A, RIB2, C5_01960C_A, C5_02020C_A, C5_02110W_A, PRE4, C5_02320C_A, C5_02400W_A, C5_02450W_A, C5_02480W_A, C5_02500C_A, C5_02560C_A, C5_02640W_A, HIR2, C5_02780W_A, C5_02830W_A, SPT8, SNU66, RUT1, C5_03150W_A, C5_03170C_A, C5_03440W_A, C5_03470C_A, C5_03480C_A,
C5_03670C_A, C5_03690W_A, C5_03730W_A, C5_03740W_A, C5_03780C_A, C5_03940C_A, C5_03950W_A, C5_03970W_A, C5_03980W_A, C5_04030W_A, C5_04050W_A, C5_04260W_A, C5_04300C_A, C5_04330W_A, C5_04360C_A, C5_04470C_A, C5_04610W_A, C5_04870W_A, C5_04920C_A, C5_04960W_A, C5_04980W_A, C5_04990W_A, C5_05180W_A, C5_05440C_A, C5_05460C_A,
C6_00250W_A, C6_00310W_A, C6_00500C_A, C6_00690W_A, C6_00700C_A, C6_00710W_A, C6_00760W_A, GPX31, AIP5, C6_00920W_A, C6_00940C_A, C6_00980C_A, C6_01020W_A, C6_01300W_A, C6_01360W_A, C6_01370W_A, C6_01380C_A, C6_01420C_A, C6_01450C_A, C6_01460C_A, C6_01490C_A, C6_01550C_A, C6_01590W_A, C6_01620W_A, GBU1,
C6_01850W_A, C6_01950C_A, C6_02030C_A, CMI1, C6_02110W_A, C6_02150C_A, C6_02180W_A, C6_02280W_A, C6_02430W_A, C6_02480W_A, C6_02490C_A, C6_02560W_A, C6_02620C_A, C6_02720C_A, C6_02740W_A, C6_02800W_A, C6_02900C_A, C6_02930W_A, C6_02940C_A, C6_02950C_A, C6_02960W_A, C6_03050C_A, C6_03180C_A, EMF1, C6_03220W_A,
C6_03300C_A, C6_03320W_A, C6_03390W_A, C6_03520C_A, C6_03530C_A, C6_03590C_A, C6_03620C_A, C6_03740W_A, C6_03780C_A, C6_03950C_A, C6_04080W_A, C6_04110W_A, C6_04120C_A, C6_04180W_A, C6_04230W_A, C6_04280W_A, C6_04470C_A, C6_04530C_A, C6_04650W_A, C7_00010C_A, C7_00150W_A, C7_00210C_A, C7_00330C_A, C7_00340C_A, C7_00580C_A,
C7_00590W_A, C7_00770W_A, C7_00790W_A, C7_00810W_A, C7_00830C_A, C7_00840C_A, C7_00850W_A, GDA100, C7_01000C_A, C7_01040C_A, MSC3, C7_01170C_A, MDM12, C7_01680C_A, C7_01690W_A, C7_01700W_A, C7_01740C_A, C7_01940C_A, C7_01960W_A, C7_01990C_A, C7_02000C_A, C7_02090C_A, C7_02100W_A, C7_02190W_A, C7_02250W_A,
C7_02280W_A, C7_02310C_A, C7_02370W_A, C7_02450W_A, C7_02470C_A, C7_02480W_A, C7_02540W_A, C7_02560W_A, C7_02670W_A, DOA10, C7_03030W_A, C7_03350C_A, C7_03470W_A, C7_03560W_A, C7_03580C_A, C7_03680W_A, C7_03730C_A, C7_03780C_A, C7_03820C_A, C7_03850W_A, C7_03890C_A, C7_03970C_A, C7_04170W_A, C7_04210C_A, C7_04260W_A,
C7_04280C_A, CAF16, CAS4, CAS5, CAT1, CCC1, CCE1, CCH1, CCP1, CDC27, CDC3, CDC37, CDC39, CDC48, CDC53, CDC55, CDC68, CDR1, CDR2, CDS1, CEK2, CEM1, CHC1, CHS2, CHS4,
CHS7, CHT4, CIC1, CIP1, CIRT4B, CKB2, CMD1, CMK1, CPA2, CPP1, CPR6, CPY1, CRD2, CRM1, CRN1, CRP1, CRZ2, CR_00010C_A, CR_00220W_A, CR_00230W_A, CR_00370W_A, CR_00500C_A, CR_00570W_A, CR_00600C_A, CR_00690C_A,
CR_00820C_A, CR_01080W_A, CR_01090W_A, TAF10, CR_01170W_A, CR_01180W_A, CR_01300W_A, CR_01320C_A, CR_01440C_A, CR_01630C_A, ACU1, CR_01810C_A, CR_01820W_A, CR_02270C_A, CR_02430C_A, CR_02440W_A, CR_02550C_A, CR_02590C_A, CR_02670C_A, CR_02770C_A, CR_02800C_A, CR_02930W_A, CR_03000C_A, DOM34, CR_03120W_A,
CR_03200C_A, CR_03330W_A, CR_03470W_A, CR_03530W_A, CR_03620C_A, CR_03670W_A, CR_03860C_A, CR_03960C_A, CR_04170W_A, ARP5, CR_04240C_A, CR_04350C_A, CR_04370W_A, CR_04410W_A, INO80, CR_04750W_A, CR_04830C_A, CR_04970C_A, CR_05030W_A, CR_05200C_A, CR_05440W_A, VPS75, CR_05980W_A, CR_06030C_A, CR_06090W_A,
CR_06230W_A, CR_06250W_A, CR_06290C_A, CR_06450W_A, CR_06500C_A, CR_06510W_A, CR_06550C_A, YBH3, CR_06620W_A, CR_06690C_A, CR_06790C_A, ORC5, CR_06970C_A, CR_07160C_A, CR_07350W_A, CR_07480W_A, CR_07570W_A, CR_07640C_A, CR_07780W_A, CR_07850W_A, CR_08040W_A, CR_08130W_A, CR_08200C_A, CR_08260C_A, CR_08300C_A,
